# PTCRA
Organism: Homo sapiens
Identifier: Q6ISU1
Protein name: Pre T-cell antigen receptor alpha

Regulation collected from pathway and interaction resources:
Signalling regulators without a cited paper, each activates PTCRA: MYB, NOTCH1, RBPJ, RBPJL [Wang]
TCF12 (Transcription factor 12) induces transcription of PTCRA [ExTRI, SIGNOR; PMID 11490000, 12566462, 22577461]
IKZF1 (DNA-binding protein Ikaros) represses transcription of PTCRA [ExTRI, NTNU.Curated; PMID 18032925]
RBPJ (Recombining binding protein suppressor of hairless) induces transcription of PTCRA [TFactS; PMID 11825871]
Transcription factors without a cited paper, each represses transcription of PTCRA: LYL1+TCF3 [KEGG-MEDICUS]
Binding partners, no direction known: RBPJL [KEGG]

Intercellular roles and location: cell surface, extracellular, intracellular, plasma membrane, plasma membrane transmembrane, transmembrane
SIGNOR pathways: P38 Signaling